Enzyme class EC 1.4.4.-: Oxidoreductases > Acting on the CH-NH2 group of donors > With a disulfide as acceptor

Members:

- EC 1.4.4.1: Transferred entry: 1.21.4.1 (D-proline reductase)
- EC 1.4.4.2: glycine dehydrogenase (aminomethyl-transferring). N(6)-[(R)-lipoyl]-L-lysyl-[glycine-cleavage complex H protein] + glycine + H(+) = N(6)-[(R)-S(8)-aminomethyldihydrolipoyl]-L-lysyl-[glycine-cleavage complex H protein] + CO2
